prochloraz
Oncorhynchus mykiss, Comparative Toxicogenomics Database, MeSH C045362

Prochloraz results in increased expression of mRNA:
- AHR2, CBR1, CYP1A3, GJA1B, IGF1, IGF2, PGRMC1 (PMID 20805220)
- CYP1A (PMID 16095870)

Prochloraz results in decreased activity of protein:
- CYP19A1, CYP19A2 (PMID 17081805)
- ABCB1 (PMID 11408081)

Prochloraz results in decreased susceptibility to protein:
- IGF1 (PMID 11408079)

Interactions in context:
- prochloraz results in increased expression of and results in increased activity of CYP1A protein (PMID 11408082)
